Ephx1 (MGI:MGI:95405)
GO-CAM causal activity model. Organism: Mus musculus.

Annotated activities:
- Ephx1 acts causally upstream of or within obsolete response to organic cyclic compound (primary input 7,12-dimethyltetraphene) [PMID 10446164]
- Ephx1 acts causally upstream of or within hydrocarbon catabolic process (primary input 7,12-dimethyltetraphene) [PMID 10446164]